AT1G59030, GDSL esterase/lipase (Arabidopsis thaliana)
======================================================

Lipid-related gene in the LIPID MAPS Proteome Database (LMP010273). Gene ID 842230. UniProt F4IBF0.

Synonyms: T4M14.19
Alternate names: GDSL esterase/lipase
EC Number: 3.1.1.-
Similarity: Belongs to the 'GDSL' lipolytic enzyme family. {ECO:0000305}.
Subcellular Location: Secreted {ECO:0000305}.
GO function: lipase activity (IEA)
GO process: lipid catabolic process (IEA)
GO component: extracellular region (IEA)
Domains: Lipase, GDSL; Lipase, GDSL, active site